EC 3.1.1.8: cholinesterase (BRENDA) (part 12 of 26)
Reaction: an acylcholine + H2O = choline + a carboxylate

Inhibitors (-) (continued):
- N-ethyl-N-[4-[2-(4-methylpiperazin-1-yl)ethoxy]benzyl]ethanamine; Equus caballus [Yu 2010]
- N-ethyl-N-[4-[2-(piperidin-1-yl)ethoxy]benzyl]ethanamine; Equus caballus [Yu 2010]
- N-ethyl-N-[4-[4-(4-methylpiperazin-1-yl)butoxy]benzyl]ethanamine; Equus caballus [Yu 2010]
- N-ethyl-N-[4-[4-(piperidin-1-yl)butoxy]benzyl]ethanamine; Equus caballus [Yu 2010]
- N-ethyl-N-[4-[4-(pyrrolidin-1-yl)butoxy]benzyl]ethanamine; Equus caballus [Yu 2010]
- N-hexyl-7-methoxy-1,2,3,4-tetrahydroacridin-9-amine; Homo sapiens [Korabecny 2010]
- N-hexyl-7-methoxy-1,2,3,4-tetrahydroacridin-9-amine hydrochloride; Homo sapiens [Korabecny 2010]
- N-methyl, N-alkyl carbamates (inhibition of human BChE by divers derivatives of phenylethylamines and aminoindans is less influenced by the size of the alkyl group and more dependent on the structure of the leaving group, overview); Homo sapiens [Groner 2007]
- N-methyl-3-pyridin-3-ylcyclohexanamine (pKi-values and comparison with inhibitory effect on human acetylcholinesterase EC 3.1.1.7 and Berrytheutis magister butyrylcholinesterase EC 3.1.1.8); Equus caballus [Rozengart 2004]
- N-methyl-3-pyridin-3-ylcyclohexanamine (pKi-values and comparison with inhibitory effect on human acetylcholinesterase EC 3.1.1.7 and horse butyrylcholinesterase EC3.1.1.8); Berryteuthis magister [Rozengart 2004]
- N-methyl-7-exo-(benzylaminocarbonyloxy-)-3-oxo-5,9-dioxa-2-azabicyclo[4.3.0] nonane (6.5% inhibition at 0.1 mM); Homo sapiens [Dillon 2010]
- N-methyl-N-(3-carbamoyloxyphenyl)methyl-amino inhibitor; Homo sapiens [Rizzo 2009]
- N-methylphenothiazine (not inhibitory to EC 3.1.1.7); Homo sapiens [Darvesh 2004]
- n-propylsarin (a methylfluorophosphonate, enzyme reactivation by oximes, overview); Homo sapiens [Bartling 2007]
- N1-(2,3-dihydropyrrolo[2,1-b]quinazolin-9(1H)-ylidene)-N3-(3-(2,3-dihydropyrrolo[2,1-b]quinazolin-9(1H)-ylideneamino)propyl)-N3-methylpropane-1,3-diamine; Equus caballus [Chen 2011]
- N1-(2,3-dihydropyrrolo[2,1-b]quinazolin-9(1H)-ylidene)-N4-(3-(2,3-dihydropyrrolo[2,1-b]quinazolin-9(1H)-ylideneamino)propyl)-N4-methylbutane-1,4-diamine; Equus caballus [Chen 2011]
- N1-methyl-N3-(8,9,10,11-tetrahydro-6H-azocino[2,1-b]quinazolin-13(7H)-ylidene)-N1-(3-(8,9,10,11-tetrahydro-6Hazocino[2,1-b]quinazolin-13(7H)-ylideneamino)propyl)propane-1,3-diamine; Equus caballus [Chen 2011]
- N3-demethylsaracodine; Equus caballus [Loizzo 2008]
- NaCl; Gallus gallus, Homo sapiens [Saeed 1980, Brown 1981]
- Naphthalene (reversible); Equus caballus [Järv 1982]
- naringin (13.7% inhibition at 1 mM); Homo sapiens [Orhan 2008a]
- Nb-dimethylcycloxobuxoviricine (isolated from Buxus hyrcana); Equus caballus [Loizzo 2008]
- neostigmine; Homo sapiens [Musilek 2010, Larik 2018]
- neostigmine (0.0006 mM, 50% inhibition); Vigna radiata var. radiata [Riov 1973]
- neostigmine (0.008 mM neostigmine bromide, complete inhibition); Solanum melongena [Fluck 1975]
- neostigmine (high inhibition, irreversible inhibitor); Dugesia japonica [Hagstrom 2017]
- neostigmine bromide; Homo sapiens [Geyer 2008]
- nerol (30.8% inhibition at 1 mM); Equus caballus [Orhan 2008c]
- nifedipine; Equus caballus [Chiou 2005]
- nifedipine (reversible mixed-type inhibition); Equus caballus [Zhan 2005]
- nile blue; Equus caballus [Yuecel 2008]
- nile red; Equus caballus [Yuecel 2008]
- O,O-diethyl S-hexyl phosphorothioate; Berryteuthis magister, Todarodes pacificus [Rozengart 2017]
- O,O-diethyl-4-nitrophenylphosphate (syn: paraoxon, rank order of decreasing inhibition: soman, sarin, diisopropyl phosphorofluoridate, echothiohate, paraoxon); Homo sapiens [Ashani 2004]
- O,O-diethyl-S-(2-N,N,N-trimethylammonioethyl) phosphorothiolate iodide (syn: echothiophate, rank order of decreasing inhibition: soman, sarin, diisopropyl phosphorofluoridate, echothiohate, paraoxon); Homo sapiens [Ashani 2004]
- O-(4-bromo-2-[[3-(trifluoromethyl)phenyl]carbamoyl]phenyl) O,O-diethyl phosphorothioate; Equus caballus [Vinsova 2014]
- O-(4-bromo-2-[[4-(trifluoromethyl)phenyl]carbamoyl]phenyl) O,O-diethyl phosphorothioate (least effective inhibitor); Equus caballus [Vinsova 2014]
- O-(4-chloro-2-[[3-(trifluoromethyl)phenyl]carbamoyl]phenyl) O,O-diethyl phosphorothioate; Equus caballus [Vinsova 2014]
- O-(4-chloro-2-[[4-(trifluoromethyl)phenyl]carbamoyl]phenyl) O,O-diethyl phosphorothioate; Equus caballus [Vinsova 2014]
- O-(5-chloro-2-[[3-(trifluoromethyl)phenyl]carbamoyl]phenyl) O,O-diethyl phosphorothioate; Equus caballus [Vinsova 2014]
- O-(5-chloro-2-[[4-(trifluoromethyl)phenyl]carbamoyl]phenyl) O,O-diethyl phosphorothioate; Equus caballus [Vinsova 2014]
- O-[2-[(3-bromophenyl)carbamoyl]-4-chlorophenyl] O,O-diethyl phosphorothioate; Equus caballus [Vinsova 2014]
- O-[2-[(3-bromophenyl)carbamoyl]-5-chlorophenyl] O,O-diethyl phosphorothioate; Equus caballus [Vinsova 2014]
- O-[2-[(4-bromophenyl)carbamoyl]-4-chlorophenyl] O,O-diethyl phosphorothioate; Equus caballus [Vinsova 2014]
- O-[2-[(4-bromophenyl)carbamoyl]-5-chlorophenyl] O,O-diethyl phosphorothioate; Equus caballus [Vinsova 2014]
- O-[4-bromo-2-[(3,4-dichlorophenyl)carbamoyl]phenyl] O,O-diethyl phosphorothioate; Equus caballus [Vinsova 2014]
- O-[4-bromo-2-[(3-bromophenyl)carbamoyl]phenyl] diethyl phosphate; Equus caballus [Vinsova 2014]
- O-[4-bromo-2-[(3-chlorophenyl)carbamoyl]phenyl] O,O-diethyl phosphorothioate; Equus caballus [Vinsova 2014]
- O-[4-bromo-2-[(3-fluorophenyl)carbamoyl]phenyl] O,O-diethyl phosphorothioate; Equus caballus [Vinsova 2014]
- O-[4-bromo-2-[(4-bromophenyl)carbamoyl]phenyl] O,O-diethyl phosphorothioate; Equus caballus [Vinsova 2014]
- O-[4-bromo-2-[(4-chlorophenyl)carbamoyl]phenyl] O,O-diethyl phosphorothioate; Equus caballus [Vinsova 2014]
- O-[4-bromo-2-[(4-fluorophenyl)carbamoyl]phenyl] O,O-diethyl phosphorothioate; Equus caballus [Vinsova 2014]
- O-[4-chloro-2-[(3,4-dichlorophenyl)carbamoyl]phenyl] O,O-diethyl phosphorothioate; Equus caballus [Vinsova 2014]
- O-[4-chloro-2-[(3-chlorophenyl)carbamoyl]phenyl] O,O-diethyl phosphorothioate; Equus caballus [Vinsova 2014]
- O-[4-chloro-2-[(3-fluorophenyl)carbamoyl]phenyl] O,O-diethyl phosphorothioate; Equus caballus [Vinsova 2014]
- O-[4-chloro-2-[(4-chlorophenyl)carbamoyl]phenyl] O,O-diethyl phosphorothioate; Equus caballus [Vinsova 2014]
- O-[4-chloro-2-[(4-fluorophenyl)carbamoyl]phenyl] O,O-diethyl phosphorothioate; Equus caballus [Vinsova 2014]
- O-[5-chloro-2-[(3,4-dichlorophenyl)carbamoyl]phenyl] O,O-diethyl phosphorothioate; Equus caballus [Vinsova 2014]
- O-[5-chloro-2-[(3-chlorophenyl)carbamoyl]phenyl] O,O-diethyl phosphorothioate; Equus caballus [Vinsova 2014]
- O-[5-chloro-2-[(3-fluorophenyl)carbamoyl]phenyl] O,O-diethyl phosphorothioate (second best inhibitor); Equus caballus [Vinsova 2014]
- O-[5-chloro-2-[(4-chlorophenyl)carbamoyl]phenyl] O,O-diethyl phosphorothioate; Equus caballus [Vinsova 2014]
- O-[5-chloro-2-[(4-fluorophenyl)-carbamoyl]phenyl] O,O-diethyl phosphorothioate (most efficient inhibitor); Equus caballus [Vinsova 2014]
- O-acetyllycorine; Equus caballus [Loizzo 2008]
- O-butyl S-(2-(ethylthio)ethyl) methylphosphonothioate; Berryteuthis magister, Todarodes pacificus [Rozengart 2017]
- O-ethyl S-(2-(ethylthio)ethyl) methylphosphonothioate; Berryteuthis magister, Todarodes pacificus [Rozengart 2017]
- O-ethyl S-2-diisopropylaminoethyl methyl phosphonothiolate (VX, a highly toxic chemical warfare agent, inhibition of butyrylcholinesterase (BChE) activity by VX is due to formation of a phosphorylated BChE adduct); Homo sapiens [Lee 2018]
- O-ethyl S-[2-(diisopropylamino)ethyl]methylphosphonothioate (nerve agent VX); Homo sapiens [Zorbaz 2018]
- O-ethyl S-heptyl methylphosphonothioate; Berryteuthis magister, Todarodes pacificus [Rozengart 2017]
- O-ethyl S-hexyl methylphosphonothioate; Berryteuthis magister, Todarodes pacificus [Rozengart 2017]
- O-ethyl S-neopentyl methylphosphonothioate; Berryteuthis magister, Todarodes pacificus [Rozengart 2017]
- O-ethyl S-pentyl methylphosphonothioate; Berryteuthis magister, Todarodes pacificus [Rozengart 2017]
- O-ethyl-S-2-diisopropylaminoethylmethylphosphonothiolate; Equus caballus [Mohammed 2017]
- O-ethyl-S-2-diisopropylaminoethylmethylphosphonothiolate (VX); Oryza sativa [Corbin 2018]
- O-ethyl-S-3,3-dimethylbutyl methylthiophosphonate (comparison of inhibitory potency in brain tissue of different Salmonidae); Oncorhynchus gorbuscha, Oncorhynchus keta, Oncorhynchus kisutch, Oncorhynchus nerka, Salmo salar [Kovalev 2004]
- O-ethyl-S-3,3-dimethylbutyl methylthiophosphonate (comparison with inhibitory potency in brain tissue of different Salmonidae); Berryteuthis magister [Kovalev 2004]
- O-ethyl-S-ethyl methylthiophosphonate; Equus caballus [Brown 1981]
- O-ethyl-S-n-heptyl methylthiophosphonate (comparison of inhibitory potency in brain tissue of different Salmonidae); Oncorhynchus gorbuscha, Oncorhynchus keta, Oncorhynchus kisutch, Oncorhynchus nerka, Salmo salar [Kovalev 2004]
- O-ethyl-S-n-heptyl methylthiophosphonate (comparison with inhibitory potency in brain tissue of different Salmonidae); Berryteuthis magister [Kovalev 2004]
- O-ethyl-S-n-hexyl methylthiophosphonate (comparison of inhibitory potency in brain tissue of different Salmonidae); Oncorhynchus gorbuscha, Oncorhynchus keta, Oncorhynchus kisutch, Oncorhynchus nerka, Salmo salar [Kovalev 2004]
- O-ethyl-S-n-hexyl methylthiophosphonate (comparison with inhibitory potency in brain tissue of different Salmonidae); Berryteuthis magister [Kovalev 2004]
- O-ethyl-S-n-pentyl methylthiophosphonate (comparison of inhibitory potency in brain tissue of different Salmonidae); Oncorhynchus gorbuscha, Oncorhynchus keta, Oncorhynchus kisutch, Oncorhynchus nerka, Salmo salar [Kovalev 2004]
- O-ethyl-S-n-pentyl methylthiophosphonate (comparison with inhibitory potency in brain tissue of different Salmonidae); Berryteuthis magister [Kovalev 2004]
- O-ethyl-S-pentyl methylthiophosphonate (LG-64); Equus caballus [Zhukovskii 2003]
- O-hexyl-S-ethyl methylthiophosphonate; Equus caballus [Brown 1981]
- O-isopropyl methylphosphonofluoridate (syn: sarin, rank order of decreasing inhibition: soman, sarin, diisopropyl phosphorofluoridate, echothiohate, paraoxon); Homo sapiens [Ashani 2004]
- O-isopropyl S-(diisopropylaminoethyl) methyl thiophosphonate; Equus caballus [Brown 1981]
- O-methylmaritidine; Equus caballus [Loizzo 2008]
- O-pinacolyl methylphosphonofluoridate (syn: soman, rank order of decreasing inhibition: soman, sarin, diisopropyl phosphorofluoridate, echothiohate, paraoxon); Homo sapiens [Ashani 2004]
- Ocimum basilicum essential oil (green variety, 74.1% inhibition; purple variety, 79.1% inhibition); Equus caballus [Orhan 2008c]
- octahydro-2H-quinolizin-1-yl octahydro-2H-quinolizin-1-ylmethyl butanedioate (pKi-values and comparison with inhibitory effect on human acetylcholinesterase EC 3.1.1.7 and Berrytheutis magister butyrylcholinesterase EC 3.1.1.8); Equus caballus [Rozengart 2004]
- octahydro-2H-quinolizin-1-yl octahydro-2H-quinolizin-1-ylmethyl butanedioate (pKi-values and comparison with inhibitory effect on human acetylcholinesterase EC 3.1.1.7 and horse butyrylcholinesterase EC3.1.1.8); Berryteuthis magister [Rozengart 2004]
- octahydro-2H-quinolizin-1-ylmethanol (pKi-values and comparison with inhibitory effect on human acetylcholinesterase EC 3.1.1.7 and Berrytheutis magister butyrylcholinesterase EC 3.1.1.8); Equus caballus [Rozengart 2004]
- octahydro-2H-quinolizin-1-ylmethanol (pKi-values and comparison with inhibitory effect on human acetylcholinesterase EC 3.1.1.7 and horse butyrylcholinesterase EC3.1.1.8); Berryteuthis magister [Rozengart 2004]
- omethoate; Sparus aurata [Albendin 2017]
- organophosphorus compounds (determination of reactivation efficiency with oxims, e.g. obixime, 2-PAM, HI 6, HLö 7, and MMB-4, reactivation kinetics, overview, structure-activity relationship for inhibition and spontaneous reactivation, overview); Homo sapiens [Bartling 2007]
- Origanum majorana essential oil (organic fertilizer, 94.4% inhibition); Equus caballus [Orhan 2008c]
- Origanum munitiflorum essential oil (organic fertilizer, 94.7% inhibition); Equus caballus [Orhan 2008c]
- Origanum onites essential oil (organic fertilizer, 92.9% inhibition); Equus caballus [Orhan 2008c]
- Origanum vulgare essential oil (organic fertilizer, 88.4% inhibition); Equus caballus [Orhan 2008c]
- oxazaphenalene lactone; Equus caballus [Loizzo 2008]
- p-chloromercuribenzoate; Pseudomonas aeruginosa [Nagasawa 1976]
- p-hydroxybenzoic acid; Equus caballus [Jung 2010]
- palmatine; Equus caballus [Loizzo 2008]
- PAM-2 (competitive, reversible); Homo sapiens [Reiner 1995]
- papyramine; Equus caballus [Loizzo 2008]
- paraoxon; Pseudopleuronectes yokohamae, Homo sapiens, Equus caballus [Jung 2007, Geyer 2008, Kovarik 2010, Mohammed 2017]
- paraoxon (50% inhibition at 0.0028 mM); Homo sapiens [Mehrani 2004]
- paraoxon (activity of cholinesterase reactivators pralidoxime, obidoxime, trimedoxime, methoxime and H-oxime HI-6, i.e. 1-(4-hydroxyiminomethylpyridinium)-3-(4-carbamoylpyridinium)-2-oxapropane dichloride, in reactivation of plasma BuChE inhibited by pesticide paraoxon, efficacies, none of tested oximes surpassed 12.5% of BuChE reactivation, overview); Homo sapiens [Jun 2008]
- paraoxon (cholinesterase from male fish is more sensitive to pesticide inhibition); Pleuronichthys verticalis [Rodriguez-Fuentes 2008]
- paraoxon (cholinesterase from small fish is more sensitive to inhibition); Parophrys vetulus [Rodriguez-Fuentes 2008]
- paraoxon (enzyme activity can be restored by incubation with pyridine-2-aldoxime methochloride); Gallotia galloti [Sanchez-Hernandez 2002]
- paraoxon (i.e. diethyl-4-nitrophenylphosphate, irreversible inhibition); Lumbriculus variegatus [Chuiko 2011]
- paraoxon (irreversible inhibitor); Dugesia japonica [Hagstrom 2017]
- paraoxon (paraoxon binds to both the enzyme and acyl-enzyme, but with weak affinities. A slight activation is observed at the lowest paraoxon concentrations and is attributed to the binding of the substrate to the enzyme-inhibitor complex); Equus caballus [Debord 2009]
- paraoxon (similar sensitivity to in vitro inhibition of BChE activity is noted with the free enzyme and various copolymer-rhBChE complexes (C-BCs)); Homo sapiens [Pope 2015]
- pararosaniline; Equus caballus [Yuecel 2008]
- pararosaniline (linear mixed inhibition); Homo sapiens [Kucukkilinc 2005]
- parathion; Homo sapiens [Jun 2008]
- parathion (50% inhibition at 0.022 mM); Homo sapiens [Mehrani 2004]
- paroxetine (mixed-type inhibition); Homo sapiens [Ahmed 2008]
- phenethyl cymserine (native enzyme, 50% inhibition at 7 nM, recombinant enzyme, 50% inhibition at 50 nM); Homo sapiens [Cerasoli 2005]
- phenothiazine; Homo sapiens, Sus scrofa [Saxena 2018]
- phenothiazine (not inhibitory to EC 3.1.1.7); Homo sapiens [Darvesh 2004]
- phenserine (50% inhibition at 0.0015 mM); Homo sapiens [Giacobini 2003]
- phenserine (50% inhibition at 1560 nM); Homo sapiens [Luo 2005]
- phenserine (native enzyme, 50% inhibition at 500 nM, recombinant enzyme, 50% inhibition at 500 nM); Homo sapiens [Cerasoli 2005]
- phenyl 1,2-dimethylhydrazinecarboxylate; Equus caballus [Zdrazilova 2006]
- phenyl 1-methylhydrazinecarboxylate; Equus caballus [Zdrazilova 2006]
- phenyl butylcarbamate; Equus caballus [Lin 2005]
- phenyl dipropyl phosphate; Equus caballus [Nakayama 2017]
- phenyl phenothiazine carbamate; Homo sapiens [Darvesh 2008]
- phenyl trimethyl ammonium (specific inhibitor); Homo sapiens [Masson 2012]
- phenylcoumarin; Homo sapiens [Rizzo 2009]
- phenylethylcymserine (inhibition in the nanomolar range); Homo sapiens [Giacobini 2003]
- phosphostigmine (competitive, reversible); Homo sapiens [Reiner 1995]
- physostigmine; Equus caballus, Homo sapiens, Mus musculus, Dugesia japonica [Loizzo 2008, Rivera-Becerril 2008, Takahashi 2010, Torres 2012, Hagstrom 2018]
- physostigmine (0.42 mM, 50% inhibition; i.e. eserine); Vigna radiata var. radiata [Riov 1973]
- physostigmine (0.7 mM physostigmine sulfate, 90% inhibition; i.e. eserine); Solanum melongena [Fluck 1975]
- physostigmine (i.e. eserine); Rattus norvegicus, Gallus gallus, Trichinella spiralis [Wheeler 1972, Saeed 1980, DeVos 1992]
- physostigmine (i.e. eserine; irreversible inhibition); Pseudomonas aeruginosa [Nagasawa 1976]
- physostigmine (identified compound of Pimpinella anisodes, IC50: 0.17 microgram/ml); Equus caballus [Menichini 2009]
- physostigmine (inhibition in the nanomolar range); Homo sapiens [Giacobini 2003]
- physostigmine (irreversible inhibitor); Dugesia japonica [Hagstrom 2017]
- piperitone (76.1% inhibition at 1 mM); Equus caballus [Orhan 2008c]
- powelline; Equus caballus [Loizzo 2008]
- pralidoxime; Homo sapiens [Zorbaz 2018]
- pralidoxime (significally decreases organophosphate induced mortality of a LD75 dose of paraoxon); Rattus norvegicus [Petroianu 2006]
- procainamide (specific inhibitor); Homo sapiens [Masson 2012]
- procaine (competitive); Pseudomonas aeruginosa [Nagasawa 1976]
- propidium; Homo sapiens, Sus scrofa [Saxena 2018]
- propidium (propidium binds very differently to BChE and mostlly fills the gorge due to absence of a blocking Trp residue. The phenanthridinium ring is slotted into the groove of the acyl-binding pocket, with the amino group at interaction distance from Trp231 (2.8 A to the center of the 6-carbon ring) and Ser198-O (3.3 A), and T-stacked to Phe329. The alkyldiethylmethylammonium moiety extends to Trp82 of the A-site at cation-Pi interaction distance (3.1 A between the 6-carbon ring indole center and C5). The second ethyl group of the quaternary center docks against the propidium phenyl group (4 A to aromatic plane), suggesting an intramolecular cation-Pi interaction. The propidium phenyl group is oriented toward the P-site residues Tyr332 and Asp70); Homo sapiens [Meirer 2016]
- propidium (reversible inhibitor); Dugesia japonica [Hagstrom 2017]
- propionylthiocholine (slight substrate inhibition); Sus scrofa [Saxena 2018]
- propionylthiocholine (substrate inhibition above 10 mM); Homo sapiens [Mehrani 2004]
- propyl phenothiazine carbamate; Homo sapiens [Darvesh 2008]
- proserine (comparison of inhibitory potency in brain tissue of different Salmonidae); Oncorhynchus gorbuscha, Oncorhynchus keta, Oncorhynchus kisutch, Oncorhynchus nerka, Salmo salar [Kovalev 2004]
- proserine (comparison with inhibitory potency in brain tissue of different Salmonidae); Berryteuthis magister [Kovalev 2004]
- prostigmin; Helix pomatia, Homo sapiens [Voigtmann 1971, Brown 1981]
- protoberberine; Equus caballus [Loizzo 2008]
- pyridostigmine; Homo sapiens [Musilek 2010]
- pyridostigmine (a non-selective inhibitor of cholinesterases (ChEs)); Homo sapiens [Petrov 2018]
- pyridostigmine (irreversible inhibitor); Dugesia japonica [Hagstrom 2017]
- pyridostigmine (significally decreases organophosphate induced mortality of a LD75 dose of paraoxon); Rattus norvegicus [Petroianu 2006]
- pyridostigmine bromide (native enzyme, 50% inhibition at 300 nM, recombinant enzyme, 50% inhibition at 500 nM); Homo sapiens [Cerasoli 2005]
- quercetin; Homo sapiens [Katalinic 2010]
- quercetin (48.8% inhibition at 1 mM); Homo sapiens [Orhan 2008a]
- quinidine (0.007 mM, 5.7% inhibition); Homo sapiens [Bailey 2005]
- quinidine (competitive); Pseudomonas aeruginosa [Nagasawa 1976]
- R-DEPP (O,R-diethylphenylphosphonothioate, stereospecific inhibition kinetics and stereospecificity of the chiral nerve agent derivative O,R-diethylphenylphosphonothioate. Chemical modification by DEPP, a measurable amount of the enzyme-phosphonate adduct does not undergo aging); Equus caballus [Mohammed 2017]
- rac-bambuterol monocarbamate (inhibition kinetics of human and dog plasma butyrylcholinesterase by bambuterol and bambuterol monocarbamate enantiomers); Canis lupus familiaris, Homo sapiens [Xiao 2017]
- regelamine; Equus caballus [Loizzo 2008]
- regeline; Equus caballus [Loizzo 2008]
- regeline iodomethylate; Equus caballus [Loizzo 2008]
- rivastigmin; Equus caballus [Zdrazilova 2006]

References:
[Reiner 1995] Reiner, E.; Simeon-Rudolf, V.; Skrinjaric-Spoljar, M. Catalytic properties and distribution profiles of paraoxonase and cholinesterase phenotypes in human sera (1995), Toxicol. Lett., 82/83, 447-452.
[Voigtmann 1971] Voigtmann, R.; Uhlenbruck, G. Reinigung einer "Pseudo"-Cholinesterase aus der Hämolymphe von Helix pomatia (1971), Z. Naturforsch. B, 26, 1374-1375.
[Wheeler 1972] Wheeler, G.E.; Coleman, R.; Finean, J.B. Cholinesterase activities in subcellular fractions of rat liver. Association of acetylcholinesterase with the surface membrane and other properties of the enzyme (1972), Biochim. Biophys. Acta, 255, 917-930.
[Riov 1973] Riov, J.; Jaffe, M.J. Cholinesterases from plant tissues (1973), Plant Physiol., 51, 520-528.
[Fluck 1975] Fluck, R.A.; Jaffe, M.J. Cholinesterase from plant tissues. VI. Preliminary characterization of the enzyme from Solanum melongena L. and Zea mays L. (1975), Biochim. Biophys. Acta, 410, 130-134.
[Nagasawa 1976] Nagasawa, T.; Sugisaki, H.; Tani, Y.; Ogata, K. Purification and characterization of butyrylcholine-hydrolyzing enzyme from Pseudomonas polycolor (1976), Biochim. Biophys. Acta, 429, 817-827.
[Saeed 1980] Saeed, A.; De Boeck, St.; Debruyne, I.; Wouters, J.; Stockx, J. Hen's egg yolk cholinesterase (1980), Biochim. Biophys. Acta, 614, 389-399.
[Brown 1981] Brown, S.S.; Kalow, W.; Pilz, W.; Whittaker, M.; Woronick, C.L. The plasma cholinesterase: a new perspective (1981), Adv. Clin. Chem., 22, 1-123.
[Järv 1982] Järv, J.; Speek, M. Reversible inhibition of butyrylcholinesterase with aromatic hydrocarbons (1982), Biochim. Biophys. Acta, 706, 174-178.
[DeVos 1992] DeVos, T.; Dick, T.A. Characterization of cholinesterases from the parasitic nematode Trichinella spiralis (1992), Comp. Biochem. Physiol. C, 103, 129-134.
[Sanchez-Hernandez 2002] Sanchez-Hernandez, J.C.; Sanchez, B.M. Lizard cholinesterases as biomarkers of pesticide exposure: Enzymological characterization (2002), Environ. Toxicol. Chem., 21, 2319-2325.
[Zhukovskii 2003] Zhukovskii, Y.G. On establishment of individuality of the cholinesterase enzyme in the studied preparation (2003), J. Evol. Biochem. Physiol., 39, 281-290.
[Giacobini 2003] Giacobini, E. Cholinesterases: New roles in brain function and in Alzheimer's disease (2003), Neurochem. Res., 28, 515-522.
[Ashani 2004] Ashani, Y.; Segev, O.; Balan, A. The effect of fluoride on the scavenging of organophosphates by human butyrylcholinesterase in buffer solutions and human plasma (2004), Toxicol. Appl. Pharmacol., 194, 90-99.
[Bailey 2005] Bailey, D.N.; Briggs, J.R. Studies of the inhibition of serum pseudocholinesterase activity in vitro by commonly used drugs (2005), Am. J. Clin. Pathol., 124, 226-228.
[Kucukkilinc 2005] Kucukkilinc, T.; Ozer, I. Inhibition of human plasma cholinesterase by malachite green and related triarylmethane dyes: mechanistic implications (2005), Arch. Biochem. Biophys., 440, 118-122.
[Petroianu 2006] Petroianu, G.A.; Nurulain, S.M.; Arafat, K.; Rajan, S.; Hasan, M.Y. Effect of pyridostigmine, pralidoxime and their combination on survival and cholinesterase activity in rats exposed to the organophosphate paraoxon (2006), Arch. Toxicol., 80, 777-84.
[Darvesh 2004] Darvesh, S.; McDonald, R.S.; Penwell, A.; Conrad, S.; Darvesh, K.V.; Mataija, D.; Gomez, G.; Caines, A.; Walsh, R.; Martin, E. Structure-activity relationships for inhibition of human cholinesterases by alkyl amide phenothiazine derivatives (2004), Bioorg. Med. Chem., 13, 211-222.
[Zhan 2005] Zhan, C.G.; Gao, D. Catalytic mechanism and energy barriers for butyrylcholinesterase-catalyzed hydrolysis of cocaine (2005), Biophys. J., 89, 3863-3872.
[Cerasoli 2005] Cerasoli, D.M.; Griffiths, E.M.; Doctor, B.P.; Saxena, A.; Fedorko, J.M.; Greig, N.H.; Yu, Q.S.; Huang, Y.; Wilgus, H.; Karatzas, C.N.; Koplovitz, I.; Lenz, D.E. In vitro and in vivo characterization of recombinant human butyrylcholinesterase (Protexia) as a potential nerve agent bioscavenger (2005), Chem. Biol. Interact., 157-158, 363-365.
[Lin 2005] Lin, G.; Lee, Y.R.; Liu, Y.C.; Wu, Y.G. Ortho effects for inhibition mechanisms of butyrylcholinesterase by o-substituted phenyl N-butyl carbamates and comparison with acetylcholinesterase, cholesterol esterase, and lipase (2005), Chem. Res. Toxicol., 18, 1124-1131.
[Rozengart 2004] Rozengart, E.V.; Basova, N.E. Elementorganic bisonium reversible inhibitors of different cholinesterases (2004), Dokl. Biochem. Biophys., 395, 99-103.
[Chiou 2005] Chiou, S.Y.; Lai, G.W.; Tsai, Y.H.; Lee, Y.R.; Lin, L.Y.; Lin, G.L. Kinetics and mechanisms of acetylcholinesterase and butyrylcholinesterase inhibition by cardiovascular drugs and benzodiazepines (2005), J. Chin. Chem. Soc., 52, 843-848.
[Kovalev 2004] Kovalev, N.N.; Rozengart, E.V.; Chepkasova, A.I. Comparative study of substrate-inhibitor specificity of brain cholinesterase activity of pacific salmon fish of the Salmonidae family (2004), J. Evol. Biochem. Physiol., 40, 258-263.
[Luo 2005] Luo, W.; Yu, Q.s.; Zhan, M.; Parrish, D.; Deschamps, J.R.; Kulkarni, S.S.; Holloway, H.W.; Alley, G.M.; Lahiri, D.K.; Brossi, A.; Greig, N.H. Novel anticholinesterases based on the molecular skeletons of furobenzofuran and methanobenzodioxepine (2005), J. Med. Chem., 48, 986-994.
[Mehrani 2004] Mehrani, H. Simplified procedures for purification and stabilization of human plasma butyrylcholinesterase (2004), Proc. Biochem., 39, 877-882.
[Jung 2007] Jung, J.H.; Addison, R.F.; Shim, W.J. Characterization of cholinesterases in marbled sole, Limanda yokohamae, and their inhibition in vitro by the fungicide iprobenfos (2007), Mar. Environ. Res., 63, 471-478.
[Groner 2007] Groner, E.; Ashani, Y.; Schorer-Apelbaum, D.; Sterling, J.; Herzig, Y.; Weinstock, M. The kinetics of inhibition of human acetylcholinesterase and butyrylcholinesterase by two series of novel carbamates (2007), Mol. Pharmacol., 71, 1610-1617.
[Bartling 2007] Bartling, A.; Worek, F.; Szinicz, L.; Thiermann, H. Enzyme-kinetic investigation of different sarin analogues reacting with human acetylcholinesterase and butyrylcholinesterase (2007), Toxicology, 233, 166-172.
[Zdrazilova 2006] Zdrazilova, P.; Stepankova, S.; Komersova, A.; Vranova, M.; Komers, K.; Cegan, A. Kinetics of 13 new cholinesterase inhibitors (2006), Z. Naturforsch. C, 61, 611-617.
[Yuecel 2008] Yuecel, Y.Y.; Tacal, O.; Ozer, I. Comparative effects of cationic triarylmethane, phenoxazine and phenothiazine dyes on horse serum butyrylcholinesterase (2008), Arch. Biochem. Biophys., 478, 201-205.
[Geyer 2008] Geyer, B.C.; Woods, R.R.; Mor, T.S. Increased organophosphate scavenging in a butyrylcholinesterase mutant (2008), Chem. Biol. Interact., 175, 376-379.
[Jun 2008] Jun, D.; Musilova, L.; Kuca, K.; Kassa, J.; Bajgar, J. Potency of several oximes to reactivate human acetylcholinesterase and butyrylcholinesterase inhibited by paraoxon in vitro (2008), Chem. Biol. Interact., 175, 421-424.
[Rizzo 2009] Rizzo, S.; Cavalli, A.; Ceccarini, L.; Bartolini, M.; Belluti, F.; Bisi, A.; Andrisano, V.; Recanatini, M.; Rampa, A. Structure-activity relationships and binding mode in the human acetylcholinesterase active site of pseudo-irreversible inhibitors related to xanthostigmine (2009), ChemMedChem, 4, 670-679.
[Loizzo 2008] Loizzo, M.R.; Tundis, R.; Menichini, F.; Menichini, F. Natural products and their derivatives as cholinesterase inhibitors in the treatment of neurodegenerative disorders: an update (2008), Curr. Med. Chem., 15, 1209-1228.
[Rodriguez-Fuentes 2008] Rodriguez-Fuentes, G.; Armstrong, J.; Schlenk, D. Characterization of muscle cholinesterases from two demersal flatfish collected near a municipal wastewater outfall in Southern California (2008), Ecotoxicol. Environ. Saf., 69, 466-471.
[Ahmed 2008] Ahmed, M.; Batista, J.; Rocha, T.; Mazzanti, C.M.; Hassan, W.; Morsch, V.M.; Loro, V.L.; Thome, G.; Schetinger, M.R. Comparative study of the inhibitory effect of antidepressants on cholinesterase activity in Bungarus sindanus (krait) venom, human serum and rat striatum (2008), J. Enzyme Inhib. Med. Chem., 23, 912-917.
[Darvesh 2008] Darvesh, S.; Darvesh, K.V.; McDonald, R.S.; Mataija, D.; Walsh, R.; Mothana, S.; Lockridge, O.; Martin, E. Carbamates with differential mechanism of inhibition toward acetylcholinesterase and butyrylcholinesterase (2008), J. Med. Chem., 51, 4200-4212.
[Rivera-Becerril 2008] Rivera-Becerril, E.; Joseph-Nathan, P.; Perez-Alvarez, V.M.; Morales-Rios, M.S. Synthesis and biological evaluation of (-)- and (+)-debromoflustramine B and its analogues as selective butyrylcholinesterase inhibitors (2008), J. Med. Chem., 51, 5271-5284.
[Orhan 2008a] Orhan, I.; Kartal, M.; Tosun, F.; Sener, B. Screening of various phenolic acids and flavonoid derivatives for their anticholinesterase potential (2008), Z. Naturforsch. C, 62, 829-832.
[Orhan 2008c] Orhan, I.; Kartal, M.; Kan, Y.; Sener, B. Activity of essential oils and individual components against acetyl- and butyrylcholinesterase (2008), Z. Naturforsch. C, 63, 547-553.
[Debord 2009] Debord, J.; Harel, M.; Verneuil, B.; Bollinger, J.; Dantoine, T. Microcalorimetric study of the inhibition of butyrylcholinesterase by paraoxon (2009), Anal. Biochem., 389, 97-101.
[Jung 2010] Jung, H.A.; Jung, Y.J.; Hyun, S.K.; Min, B.S.; Kim, D.W.; Jung, J.H.; Choi, J.S. Selective cholinesterase inhibitory activities of a new monoterpene diglycoside and other constituents from Nelumbo nucifera stamens (2010), Biol. Pharm. Bull., 33, 267-272.
[Musilek 2010] Musilek, K.; Komloova, M.; Zavadova, V.; Holas, O.; Hrabinova, M.; Pohanka, M.; Dohnal, V.; Nachon, F.; Dolezal, M.; Kuca, K.; Jung, Y.S. Preparation and in vitro screening of symmetrical bispyridinium cholinesterase inhibitors bearing different connecting linkage-initial study for Myasthenia gravis implications (2010), Bioorg. Med. Chem. Lett., 20, 1763-1766.
[Dillon 2010] Dillon, G.P.; Gaynor, J.M.; Khan, D.; Carolan, C.G.; Ryder, S.A.; Marquez, J.F.; Reidy, S.; Gilmer, J.F. Isosorbide-based cholinesterase inhibitors; replacement of 5-ester groups leading to increased stability (2010), Bioorg. Med. Chem., 18, 1045-1053.
[Katalinic 2010] Katalinic, M.; Rusak, G.; Domacinovic Barovic, J.; Sinko, G.; Jelic, D.; Antolovic, R.; Kovarik, Z. Structural aspects of flavonoids as inhibitors of human butyrylcholinesterase (2010), Eur. J. Med. Chem., 45, 186-192.
[Menichini 2009] Menichini, F.; Tundis, R.; Loizzo, M.; Bonesi, M.; Marrelli, M.; Statti, G.; Menichini, F.; Conforti, F. Acetylcholinesterase and butyrylcholinesterase inhibition of ethanolic extract and monoterpenes from Pimpinella anisoides V Brig. (Apiaceae) (2009), Fitoterapia, 80, 297-300.
[Chuiko 2011] Chuiko, G.; Lapkina, L.; Podgornaya, V. Substrate-inhibitory analysis of the cholinesterase in the freshwater oligochaete Lumbriculus variegatus (O.F. Mueller, 1773; Lumbriculidae, Oligochaeta) (2011), Biochem. Syst. Ecol., 39, 169-174.
[Takahashi 2010] Takahashi, J.; Hijikuro, I.; Kihara, T.; Murugesh, M.; Fuse, S.; Tsumura, Y.; Akaike, A.; Niidome, T.; Takahashi, T.; Sugimoto, H. Design, synthesis and evaluation of carbamate-modified (-)-N1-phenethylnorphysostigmine derivatives as selective butyrylcholinesterase inhibitors (2010), Bioorg. Med. Chem. Lett., 20, 1721-1723.
[Yu 2010] Yu, L.; Cao, R.; Yi, W.; Yan, Q.; Chen, Z.; Ma, L.; Peng, W.; Song, H. Synthesis of 4-[(diethylamino)methyl]-phenol derivatives as novel cholinesterase inhibitors with selectivity towards butyrylcholinesterase (2010), Bioorg. Med. Chem. Lett., 20, 3254-3258.
[Korabecny 2010] Korabecny, J.; Musilek, K.; Holas, O.; Binder, J.; Zemek, F.; Marek, J.; Pohanka, M.; Opletalova, V.; Dohnal, V.; Kuca, K. Synthesis and in vitro evaluation of N-alkyl-7-methoxytacrine hydrochlorides as potential cholinesterase inhibitors in Alzheimer disease (2010), Bioorg. Med. Chem. Lett., 20, 6093-6095.
[Chen 2011] Chen, X.; Tikhonova, I.G.; Decker, M. Probing the mid-gorge of cholinesterases with spacer-modified bivalent quinazolinimines leads to highly potent and selective butyrylcholinesterase inhibitors (2011), Bioorg. Med. Chem., 19, 1222-1235.
[Kovarik 2010] Kovarik, Z.; Katalinic, M.; Sinko, G.; Binder, J.; Holas, O.; Jung, Y.; Musilova, L.; Jun, D.; Kuca, K. Pseudo-catalytic scavenging: Searching for a suitable reactivator of phosphorylated butyrylcholinesterase (2010), Chem. Biol. Interact., 187, 167-171.
[Masson 2012] Masson, P. Time-dependent kinetic complexities in cholinesterase-catalyzed reactions (2012), Biochemistry, 77, 1147-1161.
[Vinsova 2014] Vinsova, J.; Kratky, M.; Komloova, M.; Dadapeer, E.; Stepankova, S.; Vorcakova, K.; Stolarikova, J. Diethyl 2-(phenylcarbamoyl)phenyl phosphorothioates: synthesis, antimycobacterial activity and cholinesterase inhibition (2014), Molecules, 19, 7152-7168.
[Torres 2012] Torres, J.M.; Lira, A.F.; Silva, D.R.; Guzzo, L.M.; SantAnna, C.M.; Kuemmerle, A.E.; Rumjanek, V.M. Structural insights into cholinesterases inhibition by harmane beta-carbolinium derivatives: A kinetics-molecular modeling approach (2012), Phytochemistry, 81, 24-30.
[Meirer 2016] Meirer, K.; Glatzel, D.; Kretschmer, S.; Wittmann, S.K.; Hartmann, M.; Bloecher, R.; Angioni, C.; Geisslinger, G.; Steinhilber, D.; Hofmann, B.; Fuerst, R.; Proschak, E. Design, synthesis and cellular characterization of a dual inhibitor of 5-lipoxygenase and soluble epoxide hydrolase (2016), Molecules, 22, 45.
[Saxena 2018] Saxena, A.; Belinskaya, T.; Schopfer, L.M.; Lockridge, O. Characterization of butyrylcholinesterase from porcine milk (2018), Arch. Biochem. Biophys., 652, 38-49 .
[Hagstrom 2017] Hagstrom, D.; Hirokawa, H.; Zhang, L.; Radic, Z.; Taylor, P.; Collins, E.S. Planarian cholinesterase in vitro characterization of an evolutionarily ancient enzyme to study organophosphorus pesticide toxicity and reactivation (2017), Arch. Toxicol., 91, 2837-2847 .
[Hagstrom 2018] Hagstrom, D.; Zhang, S.; Ho, A.; Tsai, E.S.; Radic, Z.; Jahromi, A.; Kaj, K.J.; He, Y.; Taylor, P.; Collins, E.S. Planarian cholinesterase molecular and functional characterization of an evolutionarily ancient enzyme to study organophosphorus pesticide toxicity (2018), Arch. Toxicol., 92, 1161-1176 .
[Pope 2015] Pope, C.; Uchea, C.; Flynn, N.; Poindexter, K.; Geng, L.; Brimijoin, W.S.; Hartson, S.; Ranjan, A.; Ramsey, J.D.; Liu, J. In vitro characterization of cationic copolymer-complexed recombinant human butyrylcholinesterase (2015), Biochem. Pharmacol., 98, 531-539 .
[Mohammed 2017] Mohammed, A.; Sneathen, J.; Frojen, S.G.; Kuo, L.; Dupureur, C.M. Stereospecific cholinesterase inhibition by O,S-diethylphenylphosphonothioate (2017), Bioorg. Med. Chem., 25, 3053-3058 .
[Nakayama 2017] Nakayama, K.; Schwans, J.P.; Sorin, E.J.; Tran, T.; Gonzalez, J.; Arteaga, E.; McCoy, S.; Alvarado, W. Synthesis, biochemical evaluation, and molecular modeling studies of aryl and arylalkyl di-n-butyl phosphates, effective butyrylcholinesterase inhibitors (2017), Bioorg. Med. Chem., 25, 3171-3181 .
[Corbin 2018] Corbin, J.M.; Kailemia, M.J.; Cadieux, C.L.; Alkanaimsh, S.; Karuppanan, K.; Rodriguez, R.L.; Lebrilla, C.B.; Cerasoli, D.M.; McDonald, K.A.; Nandi, S. Purification, characterization, and N-glycosylation of recombinant butyrylcholinesterase from transgenic rice cell suspension cultures (2018), Biotechnol. Bioeng., 115, 1301-1310 .
[Albendin 2017] Albendin, G.; Arellano, J.M.; Manuel-Vez, M.P.; Sarasquete, C.; Arufe, M.I. Characterization and in vitro sensitivity of cholinesterases of gilthead seabream (Sparus aurata) to organophosphate pesticides (2017), Fish Physiol. Biochem., 43, 455-464 .
[Larik 2018] Larik, F.A.; Shah, M.S.; Saeed, A.; Shah, H.S.; Channar, P.A.; Bolte, M.; Iqbal, J. New cholinesterase inhibitors for Alzheimers disease structure activity relationship, kinetics and molecular docking studies of 1-butanoyl-3-arylthiourea derivatives (2018), Int. J. Biol. Macromol., 116, 144-150 .
[Lee 2018] Lee, J.Y. Comparison of efficiency of purification (from human plasma) of a nerve agent adduct of butyrylcholinesterase between the affinity gel method and immunomagnetic separation (2018), J. Chromatogr. Sci., 56, 248-253 .
[Rozengart 2017] Rozengart, E.; Yagodina, O.; Basova, N.; Saakov, V. Substrate-inhibitor specificity of cholinesterase and monoamine oxydase from optic ganglia of the pacific squid Todarodes pacificus and commander squid Berryteuthis magister (2017), J. Evol. Biochem. Physiol., 53, 111-122 .
[Zorbaz 2018] Zorbaz, T.; Malinak, D.; Marakovic, N.; Macek Hrvat, N.; Zandona, A.; Novotny, M.; Skarka, A.; Andrys, R.; Benkova, M.; Soukup, O.; Katalinic, M.; Kuca, K.; Kovarik, Z.; Musilek, K. Pyridinium oximes with ortho-positioned chlorine moiety exhibit improved physicochemical properties and efficient reactivation of human acetylcholinesterase inhibited by several nerve agents (2018), J. Med. Chem., 61, 10753-10766 .
[Xiao 2017] Xiao, Q.; Zhou, H.; Wei, H.; Du, H.; Tan, W.; Zhan, Y.; Pistolozzi, M. A new method to characterize the kinetics of cholinesterases inhibited by carbamates (2017), J. Pharm. Biomed. Anal., 144, 175-182 .
[Petrov 2018] Petrov, K.A.; Kharlamova, A.D.; Lenina, O.A.; Nurtdinov, A.R.; Sitdykova, M.E.; Ilyin, V.I.; Zueva, I.V.; Nikolsky, E.E. Specific inhibition of acetylcholinesterase as an approach to decrease muscarinic side effects during myasthenia gravis treatment (2018), Sci. Rep., 8, 304 .